MNXR176385: tRNA (m22G26)dimethyltransferase

Reaction: 2 S-adenosyl-L-homocysteine (MNXM1102167) + 2 H(+) (MNXM1) + tRNA-Containing-N2-dimethylguanine-26 (MNXM728039) = 2 S-adenosyl-L-methionine (MNXM1363767) + a guanine26 in tRNA (MNXM7407)
Mass and charge balanced.
Compounds:
- S-adenosyl-L-homocysteine (MNXM1102167; chebi:57856), C14H20N6O5S, charge 0, SMILES NC1=NC=NC2=C1N=CN2[C@@H]1O[C@H](CSCC[C@H]([NH3+])C(=O)[O-])[C@@H](O)[C@H]1O
- H(+) (MNXM1; mnx:PROTON), H, charge 1, SMILES [H+]
- tRNA-Containing-N2-dimethylguanine-26 (MNXM728039; seedM:cpd28563), C12H15N5O11P2*2, charge -2, SMILES [*]OP(=O)([O-])OC[C@H]1O[C@@H](N2C=NC3=C2N=C(N(C)C)NC3=O)[C@H](O)[C@@H]1OP(=O)([O-])O[*]
- S-adenosyl-L-methionine (MNXM1363767; chebi:59789), C15H23N6O5S, charge 1, SMILES C[S+](CC[C@H]([NH3+])C(=O)[O-])C[C@H]1O[C@@H](N2C=NC3=C2N=CN=C3N)[C@H](O)[C@@H]1O
- a guanine26 in tRNA (MNXM7407; metacycM:Guanine26-in-tRNA), C10H11N5O11P2*2, charge -2, SMILES [*]OP(=O)([O-])OC[C@H]1O[C@@H](N2C=NC3=C2N=C(N)NC3=O)[C@H](O)[C@@H]1OP(=O)([O-])O[*]
EC numbers: 2.1.1.216 (tRNA (guanine(26)-N(2))-dimethyltransferase)

The same reaction in each source database:
- ModelSEED rxn22835 (tRNA (m22G26)dimethyltransferase; RXN-12377.c; S-adenosyl-L-methionine:tRNA (guanine26-N2)-dimethyltransferase; TRM1; Trm1p; tRNA (guanine26-N2)-dimethyltransferase): 2 S-Adenosyl-L-methionine + Guanine26-in-tRNA = 2 S-Adenosyl-homocysteine + 2 H+ + tRNA-Containing-N2-dimethylguanine-26
